Irani2015 - Genome-scale metabolic model of P.pastoris N-glycosylation (BioModels BIOMD0000001096): Humanized N-glycosylation precursors
Organism: Komagataella pastoris
7 reactions.

1. UDP-glucose 4-epimerase
   UDP-glucose_C15H24N2O17P2 <-> UDP-Galactose  (cytosol)

2. UDP-N-acetyl-D-glucosamine 2-epimerase
   H2O_H2O + UDP-N-acetyl-D-glucosamine_C17H27N3O17P2 -> UDP_C9H14N2O12P2 + N-Acetyl-D-mannosamine  (cytosol)

3. N-Acetyl-D-mannosamine 6-phosphotransferase
   ATP_C10H16N5O13P3 + N-Acetyl-D-mannosamine <-> ADP_C10H15N5O10P2 + N-Acetyl-D-mannosamine 6-phosphate  (cytosol)

4. phosphorylating
   Phosphoenolpyruvate_C3H5O6P + N-Acetyl-D-mannosamine 6-phosphate <-> H2O_H2O + Orthophosphate_H3O4P + N-Acetylneuraminate 9-phosphate  (cytosol)

5. N-Acetylneuraminate 9-phosphate phosphohydrolase
   H2O_H2O + N-Acetylneuraminate 9-phosphate -> Orthophosphate_H3O4P + N-Acetylneuraminate  (cytosol)

6. N-acetylneuraminate cytidylyltransferase
   CTP_C9H16N3O14P3 + N-Acetylneuraminate -> Diphosphate_H4O7P2 + CMP-N-acetylneuraminate  (cytosol)

7. CMP-N-acetylneuraminate transport, Golgi
   CMP-N-acetylneuraminate [cytosol] -> CMP-N-acetylneuraminate [golgi]